Pathway: AMP biosynthesis via salvage pathway
Organism: Pseudarthrobacter chlorophenolicus (strain ATCC 700700 / DSM 12829 / CIP 107037 / JCM 12360 / KCTC 9906 / NCIMB 13794 / A6) (Arthrobacter chlorophenolicus)

Class: Purine metabolism

Sub-pathway: AMP from ADP
Step 1 of 1: Adenylate kinase, gene adk (Achl_2667), UniProt B8HCY6, EC 2.7.4.3
  AMP + ATP = 2 ADP [RHEA:12973]
  Location: Cytoplasm
  Evidence for the pathway: by sequence model
